# TauR regulon

Organism: Roseobacter sp. MED193
Source: RegPrecise 3
Regulator type: Transcription factor
Size: 8 genes in 2 operons
Method: comparative genomics reconstruction; positions are relative to the first gene's start codon

Regulated operons:
Operon xsc-tauE-ackA-tauZ-bisC-hybA-dmsC
  Site: TTGGATCTAT-(12)-CTGGCCCTAT at -116 (score 9.1)
  xsc (MED193_12208): Sulfoacetaldehyde acetyltransferase (EC 2.3.3.15)
  tauE (MED193_12213): Sulfite exporter
  ackA (MED193_12218): Acetate kinase (EC 2.7.2.1)
  tauZ (MED193_12223): Probable sulfate exporter tauZ
  bisC (MED193_12228): molybdopterin oxidoreductase Fe4S4 protein
  hybA (MED193_12233): 4Fe-4S ferredoxin, iron-sulfur binding
  dmsC (MED193_12238): DMSO reductase anchor subunit (DmsC)
Operon MED193_12173
  Site: CTGGATGCAA-(13)-CTGGCCCTAG at -130 (score 8.5)
  MED193_12173: Taurine--pyruvate aminotransferase (EC 2.6.1.77)

Biological process: Taurine utilization
Effector: Taurine
Regulator family: GntR/MocR
Regulator locus tag: MED193_12203
Regulog: TauR - Rhodobacterales
